PLK1 (polo-like kinase 1)
Signalling relations curated in SPIKE. Organism: Homo sapiens.

- Upstream: MIR100 inhibits (-) PLK1. Luciferase activity assay [Shi 2010, PMID 19739117]
- Upstream: NF-Y activates (+) PLK1 by transcription regulation [Park 2007, PMID 17289878]
- Upstream: E2F4 inhibits (-) PLK1 by transcription regulation. Generated from Curie catalysis cre1149 and reaction (re1149) [Calzone 2008, PMID 18319725]
- Upstream: ATR inhibits (-) PLK1 by indirect [Deming 2002, PMID 12147700]
- Upstream: MCM activates (+) PLK1 by physical interaction. Xnopus PLX1 [Trenz 2008, PMID 18309293]
- Upstream: FOXM1 activates (+) PLK1 by transcription regulation [Costa 2005, PMID 15689977] [Laoukili 2005, PMID 15654331] [Kim 2005, PMID 15817462] [Madureira 2006, PMID 16809346] [Wang 2005, PMID 16314512] [Gusarova 2007, PMID 17173139] [Krupczak-Hollis 2004, PMID 15531365]
- Upstream: BORA activates (+) the regulation of PLK1 by AURKA by physical interaction, acting on PLK1 [Kang 2009, PMID 19228686]
- Upstream: INCENP activates (+) PLK1 by physical interaction [Kang 2009, PMID 19228686]
- Upstream: BUB1 activates (+) PLK1 by physical interaction [Kang 2009, PMID 19228686]
- Upstream: AURKA activates (+) PLK1 by phosphorylation [Kang 2009, PMID 19228686]
- Upstream: APC/C-FZR1 inhibits (-) PLK1 by ubiquitination [Gutierrez 2006, PMID 16647857] [Castro 2005, PMID 15678131]
- Upstream: CHFR inhibits (-) PLK1 by ubiquitination [Gutierrez 2006, PMID 16647857]
- Downstream: PLK1 inhibits (-) WEE1 by phosphorylation [Branzei 2008, PMID 18285803]
- Downstream: PLK1 inhibits (-) FBXO5 by phosphorylation [Verschuren 2007, PMID 17875940]
- Downstream: PLK1 inhibits (-) PKMYT1 by phosphorylation. Extracted automatically from Kegg XML filespath:hsa04110 [Nakajima 2003, PMID 12738781]
- Downstream: PLK1 activates (+) STAG2 by phosphorylation [Onn 2008, PMID 18616427]
- Downstream: PLK1 activates (+) RAD21 by phosphorylation [Onn 2008, PMID 18616427]
- Downstream: PLK1 inhibits (-) FANCM by phosphorylation [Bassermann 2009, PMID 19680264]
- Downstream: PLK1 inhibits (-) EVI5 by phosphorylation [Eldridge 2006, PMID 16439210]
- Downstream: PLK1 inhibits (-) Cohesin by phosphorylation, acting on SMC1A [Weitzer 2002, PMID 11970886]
- Downstream: PLK1 inhibits (-) CLSPN by phosphorylation [Yoo 2004, PMID 15163406]
- Downstream: PLK1 activates (+) CDC25C by phosphorylation [Toyoshima-Morimoto 2002, PMID 11897663]
- Downstream: PLK1 activates (+) BUB1B by phosphorylation [Kang 2009, PMID 19228686]
- Downstream: PLK1 activates (+) FOXM1 by phosphorylation [Fu 2008, PMID 19160488]
- Downstream: PLK1 activates (+) ECT2 by mrna stability [Schmidt 2007, PMID 17332740]
- Downstream: PLK1 activates (+) CCNB1 by phosphorylation [Lindqvist 2009, PMID 19364923] [van Vugt 2010, PMID 20126263]
- Downstream: PLK1 inhibits (-) CHEK2 by phosphorylation [van Vugt 2010, PMID 20126263]
- Interacts with: MDM2 (IP) [PMID 19833129]; MAGED1 (IP) [PMID 16169070, 16713569]; RASGRF1 (IP) [PMID 16753148]; ERCC6L [PMID 20360068]; BIRC6 (IP) [PMID 18329369]; SPEN (IP) [PMID 16713569]; PIN1 (IP) [PMID 16713569]; CCNB1 [PMID 12524548, 20126263]; MCM2 (Y2H) [PMID 15654075, 17145710]; TAF1 (IP) [PMID 16713569]; MCM7 (Y2H) [PMID 15654075, 17145710]; MCM3 (Y2H) [PMID 15654075, 17145710]; RECQL5 (IP) [PMID 16169070]; ERCC4 (IP) [PMID 19596235]; PITPNM1 (IP) [PMID 16189514]; GORASP1 (IP) [PMID 16189514]; EVI5 (IP) [PMID 16439210]; TUBA4A (IP) [PMID 16189514]; TUBG1 (IP) [PMID 16189514]; TUBB2A (IP) [PMID 16189514]; TP53BP1 (IP) [PMID 20126263]; TP53 (IP) [PMID 16753148]; SLX4 (Y2H) [PMID 19596235]; DNAJB9 (IP) [PMID 16169070]; FBXO5 (Y2H) [PMID 16439210, 17145710]
- Interacts with: GET4 (IP) [PMID 16169070]; PSMA1 (IP) [PMID 16713569]; PSMB7 (IP) [PMID 16189514]; PSMA3 (IP) [PMID 16713569]; PSMA4 (IP) [PMID 16189514]; PSMB4 (IP) [PMID 16189514]; PSMB3 (IP) [PMID 16189514]; PSMB1 (IP) [PMID 16189514]; PSMA6 (IP) [PMID 16189514]; CDC25C (IP) [PMID 12595692, 16189514]; PLK1 [PMID 14532005]; PLK1 [PMID 14532005]; CHEK2 (IP) [PMID 12493754, 16189514]; NUDC (IP) [PMID 16189514]; WEE1 (Y2H) [PMID 15070733, 17145710]